Regulon: rpoS regulon
Organism: Pseudomonas aeruginosa PAO1
Source: Abasy Atlas
Regulator gene: PA3622, RNA polymerase sigma factor RpoS

Activated targets (266):
- aer2 (PA0176), aerotaxis transducer Aer2: weak evidence
- plcB (PA0026), phospholipase C, PlcB: weak evidence
- PA2746, hypothetical protein: weak evidence
- ldh (PA3418), leucine dehydrogenase: weak evidence
- recO (PA0772), DNA repair protein RecO: weak evidence
- acnA (PA1562), aconitate hydratase: weak evidence
- PA4639, hypothetical protein: weak evidence
- pprA (PA4293), two-component sensor PprA: weak evidence
- PA1343, hypothetical protein: weak evidence
- PA3289, hypothetical protein: weak evidence
- PA4631, hypothetical protein: weak evidence
- PA0027, hypothetical protein: weak evidence
- PA1076, hypothetical protein: weak evidence
- PA5537, hypothetical protein: weak evidence
- PA4430, cytochrome b: weak evidence
- PA4431, iron-sulfur protein: weak evidence
- PA2563, sulfate transporter: weak evidence
- PA1014, glycosyl transferase family protein: weak evidence
- sspB (PA4427), ClpXP protease specificity-enhancing factor: weak evidence
- sspA (PA4428), stringent starvation protein A: weak evidence
- PA0440, oxidoreductase: weak evidence
- yfiR (PA1121), hypothetical protein: weak evidence
- PA0918, cytochrome b561: weak evidence
- PA4624, hypothetical protein: weak evidence
- cioA (PA3930), cyanide insensitive terminal oxidase: strong evidence
- PA0312, hypothetical protein: weak evidence
- cioB (PA3929), cyanide insensitive terminal oxidase: strong evidence
- PA4781, cyclic di-GMP phosphodiesterase: weak evidence
- PA0315, hypothetical protein: weak evidence
- bkdB (PA2249), branched-chain alpha-keto acid dehydrogenase subunit E2: weak evidence
- PA1333, hypothetical protein: weak evidence
- PA2024, ring-cleaving dioxygenase: weak evidence
- PA0397, cation efflux system protein: weak evidence
- PA4702, hypothetical protein: weak evidence
- PA4703, hypothetical protein: weak evidence
- PA4607, hypothetical protein: weak evidence
- glpK2 (PA3582), glycerol kinase: weak evidence
- pprB (PA4296), two-component response regulator, PprB: weak evidence
- PA3591, enoyl-CoA hydratase: weak evidence
- PA0563, hypothetical protein: weak evidence
- halS (PA1415), hypothetical protein: weak evidence
- PA4299, protein TadD: weak evidence
- PA3590, 3-hydroxyacyl-CoA dehydrogenase: weak evidence
- PA2475, cytochrome P450: weak evidence
- PA0096, hypothetical protein: weak evidence
- PA0097, hypothetical protein: weak evidence
- PA0098, 3-oxoacyl-ACP synthase: weak evidence
- PA0099, hypothetical protein: weak evidence
- PA4540, hypothetical protein: weak evidence
- PA3593, acyl-CoA dehydrogenase: weak evidence
- PA4429, cytochrome C1: weak evidence
- PA0452, hypothetical protein: weak evidence
- zwf (PA3183), glucose-6-phosphate 1-dehydrogenase: weak evidence
- PA1065, hypothetical protein: weak evidence
- csrA (PA0905), carbon storage regulator: weak evidence
- PA1860, hypothetical protein: weak evidence
- PA1784, hypothetical protein: weak evidence
- PA5319, DNA repair protein RadC: weak evidence
- PA1039, hypothetical protein: weak evidence
- PA2573, chemotaxis transducer: weak evidence
- PA0028, hypothetical protein: weak evidence
- PA4652, hypothetical protein: weak evidence
- PA4653, hypothetical protein: weak evidence
- PA4874, hypothetical protein: weak evidence
- PA4875, pseudo: weak evidence
- PA4657, hypothetical protein: weak evidence
- PA3451, hypothetical protein: weak evidence
- PA3956, hypothetical protein: weak evidence
- PA3957, short-chain dehydrogenase: weak evidence
- PA0109, hypothetical protein: weak evidence
- PA3340, hypothetical protein: weak evidence
- PA3347, hypothetical protein: weak evidence
- PA3346, two-component response regulator: weak evidence
- PA4362, hypothetical protein: weak evidence
- PA0575, hypothetical protein: weak evidence
- PA4496, ABC transporter: weak evidence
- PA4497, ABC transporter: weak evidence
- snr1 (PA3032), cytochrome C Snr1: weak evidence
- PA5359, hypothetical protein: weak evidence
- PA3589, acetyl-CoA acetyltransferase: weak evidence
- PA3588, porin: weak evidence
- PA3465, hypothetical protein: weak evidence
- roxS (PA4494), RoxS protein: weak evidence
- roxR (PA4493), RoxR protein: weak evidence
- sbcC (PA4282), exonuclease: weak evidence
- cheD (PA0174), hypothetical protein: weak evidence
- PA1875, hypothetical protein: weak evidence
- PA0833, hypothetical protein: weak evidence
- sbcD (PA4281), exonuclease SbcD: weak evidence
- PA3261, hypothetical protein: weak evidence
- PA0483, acetyltransferase: weak evidence
- PA0769, hypothetical protein: weak evidence
- PA3592, hypothetical protein: weak evidence
- PA0484, hypothetical protein: weak evidence
- PA0179, two-component response regulator: weak evidence
- PA0178, two-component sensor: weak evidence
- PA5440, peptidase: weak evidence
- PA3786, hypothetical protein: weak evidence
- PA4649, hypothetical protein: weak evidence
- PA4648, hypothetical protein: weak evidence
- PA0177, purine-binding chemotaxis protein: weak evidence
- PA1118, hypothetical protein: weak evidence
- PA3945, hypothetical protein: weak evidence
- braB (PA1590), branched-chain amino acid transporter: weak evidence
- PA2370, hypothetical protein: weak evidence
- PA2801, hypothetical protein: weak evidence
- PA1041, hypothetical protein: weak evidence
- PA2047, transcriptional regulator: weak evidence
- PA3254, ABC transporter ATP-binding protein: weak evidence
- PA0506, acyl-CoA dehydrogenase: weak evidence
- PA2364, hypothetical protein: weak evidence
- PA2365, hypothetical protein: weak evidence
- PA2366, uricase: weak evidence
- PA2367, hypothetical protein: weak evidence
- PA2360, hypothetical protein: weak evidence
- PA1745, hypothetical protein: weak evidence
- PA2362, hypothetical protein: weak evidence
- PA2363, hypothetical protein: weak evidence
- cheB2 (PA0173), chemotaxis-specific methylesterase: weak evidence
- PA3572, hypothetical protein: weak evidence
- PA2369, hypothetical protein: weak evidence
- bkdA2 (PA2248), 2-oxoisovalerate dehydrogenase subunit beta: weak evidence
- PA0820, hypothetical protein: weak evidence
- PA2677, type II secretion protein: weak evidence
- carB (PA4756), carbamoyl phosphate synthase large subunit: weak evidence
- PA1040, hypothetical protein: weak evidence
- carA (PA4758), carbamoyl phosphate synthase small subunit: weak evidence
- ppc (PA3687), phosphoenolpyruvate carboxylase: weak evidence
- PA1728, hypothetical protein: weak evidence
- coIII (PA0108), cytochrome C oxidase subunit III: strong evidence
- phhA (PA0872), phenylalanine 4-monooxygenase: weak evidence
- gbuR (PA1422), protein GbuR: weak evidence
- rcpA (PA4304), protein RcpA: weak evidence
- yfiB (PA1119), hypothetical protein: weak evidence
- rcpC (PA4305), RcpC protein: weak evidence
- PA4915, chemotaxis transducer: weak evidence
- PA4650, hypothetical protein: weak evidence
- PA4573, hypothetical protein: weak evidence
- PA0451, hypothetical protein: weak evidence
- napE (PA1177), periplasmic nitrate reductase protein NapE: weak evidence
- PA4651, pili assembly chaperone: weak evidence
- napC (PA1172), cytochrome C protein NapC: weak evidence
- napB (PA1173), cytochrome C protein NapB: weak evidence
- napA (PA1174), nitrate reductase catalytic subunit: weak evidence
- rluB (PA3179), hypothetical protein: weak evidence
- PA0107, cytochrome C oxidase assembly protein: strong evidence
- PA2076, transcriptional regulator: weak evidence
- PA5283, transcriptional regulator: weak evidence
- PA2072, hypothetical protein: weak evidence
- PA0101, hypothetical protein: weak evidence
- PA5207, phosphate transporter: weak evidence
- PA2371, ClpA/B-type protease: weak evidence
- exsE (PA1711), ExsE protein: strong evidence
- exsB (PA1712), exoenzyme S synthesis protein B: strong evidence
- exsC (PA1710), exoenzyme S synthesis protein C: strong evidence
- trkA (PA0016), potassium transporter peripheral membrane protein: weak evidence
- tadZ (PA4303), protein TadZ: weak evidence
- PA2571, two-component sensor: weak evidence
- PA5208, hypothetical protein: weak evidence
- PA0959, hypothetical protein: weak evidence
- PA0586, hypothetical protein: weak evidence
- PA0587, hypothetical protein: weak evidence
- PA3858, amino acid-binding protein: weak evidence
- PA0818, hypothetical protein: weak evidence
- PA0588, hypothetical protein: weak evidence
- tadA (PA4302), hypothetical protein: weak evidence
- tadC (PA4300), protein TadC: weak evidence
- tadB (PA4301), protein TadB: weak evidence
- PA2368, hypothetical protein: weak evidence
- PA2933, major facilitator superfamily transporter: weak evidence
- recF (PA0003), recombination protein F: weak evidence
- PA0050, hypothetical protein: weak evidence
- PA0052, hypothetical protein: weak evidence
- PA3688, hypothetical protein: weak evidence
- PA3250, hypothetical protein: weak evidence
- rhlR (PA3477), transcriptional regulator RhlR: weak evidence
- PA3921, transcriptional regulator: weak evidence
- PA3920, metal transporting P-type ATPase: weak evidence
- PA2361, hypothetical protein: weak evidence
- PA5343, hypothetical protein: weak evidence
- fur (PA4764), ferric uptake regulation protein: weak evidence
- PA5059, transcriptional regulator: weak evidence
- PA5342, transcriptional regulator: weak evidence
- flp (PA4306), type IVb pilin Flp: weak evidence
- PA1414, hypothetical protein: weak evidence
- PA3311, signaling protein: weak evidence
- dnaA (PA0001), chromosome replication initiator DnaA: weak evidence
- efp (PA2851), elongation factor P: weak evidence
- PA0439, dihydropyrimidine dehydrogenase: weak evidence
- tpbB (PA1120), diguanylate cyclase: weak evidence
- era (PA0771), GTP-binding protein Era: weak evidence
- uraA (PA4647), uracil permease: weak evidence
- coxB (PA0105), cytochrome C oxidase subunit II: strong evidence
- PA3255, hypothetical protein: weak evidence
- coxA (PA0106), cytochrome C oxidase subunit I: strong evidence
- PA3253, ABC transporter permease: weak evidence
- PA3252, ABC transporter permease: weak evidence
- PA3251, hypothetical protein: weak evidence
- dnaN (PA0002), DNA polymerase III subunit beta: weak evidence
- rlmM (PA1563), RNA 2'-O-ribose methyltransferase: weak evidence
- PA4112, sensor/response regulator hybrid protein: weak evidence
- PA1327, protease: weak evidence
- bkdA1 (PA2247), 2-oxoisovalerate dehydrogenase subunit alpha: weak evidence
- PA1880, oxidoreductase: weak evidence
- PA1881, oxidoreductase: weak evidence
- PA2779, hypothetical protein: weak evidence
- oprH (PA1178), PhoP/Q and low Mg2+ inducible outer membrane protein H1: weak evidence
- PA1887, hypothetical protein: weak evidence
- PA1888, hypothetical protein: weak evidence
- sdhC (PA1581), succinate dehydrogenase subunit C: weak evidence
- sdhB (PA1584), succinate dehydrogenase iron-sulfur subunit: weak evidence
- PA5101, hypothetical protein: weak evidence
- sdhD (PA1582), succinate dehydrogenase subunit D: weak evidence
- PA5103, hypothetical protein: weak evidence
- PA5102, hypothetical protein: weak evidence
- arcD (PA5170), arginine/ornithine antiporter: weak evidence
- PA3833, hypothetical protein: weak evidence
- PA3305, hypothetical protein: weak evidence
- napF (PA1176), ferredoxin protein NapF: weak evidence
- PA1038, hypothetical protein: weak evidence
- aceE (PA5015), pyruvate dehydrogenase subunit E1: weak evidence
- rnc (PA0770), ribonuclease III: weak evidence
- ndvB (PA1163), NdvB protein: weak evidence
- PA1289, hypothetical protein: weak evidence
- PA4294, hypothetical protein: weak evidence
- azu (PA4922), azurin: strong evidence
- PA2790, hypothetical protein: weak evidence
- dht (PA0441), phenylhydantoinase: weak evidence
- PA1930, chemotaxis transducer: weak evidence
- PA4929, hypothetical protein: weak evidence
- phaC2 (PA5058), poly(3-hydroxyalkanoic acid) synthase 2: weak evidence
- exsA (PA1713), transcriptional regulator ExsA: strong evidence
- gyrB (PA0004), DNA gyrase subunit B: weak evidence
- PA2501, hypothetical protein: weak evidence
- PA0459, chaperone protein ClpB: weak evidence
- PA0703, major facilitator superfamily transporter: weak evidence
- PA0704, amidase: weak evidence
- PA1951, hypothetical protein: weak evidence
- PA4608, hypothetical protein: weak evidence
- cheR2 (PA0175), chemotaxis protein methyltransferase: weak evidence
- PA2841, enoyl-CoA hydratase: weak evidence
- PA0423, hypothetical protein: weak evidence
- PA0422, hypothetical protein: weak evidence
- lap (PA2939), aminopeptidase: weak evidence
- sdhA (PA1583), succinate dehydrogenase flavoprotein subunit: weak evidence
- lpd3 (PA4829), dihydrolipoamide dehydrogenase: weak evidence
- PA1358, hypothetical protein: weak evidence
- bfrB (PA3531), bacterioferritin: weak evidence
- pdxJ (PA0773), pyridoxine 5'-phosphate synthase: weak evidence
- PA4523, hypothetical protein: weak evidence
- PA0788, hypothetical protein: weak evidence
- PA3740, hypothetical protein: weak evidence
- PA0988, hypothetical protein: weak evidence
- PA2572, two-component response regulator: weak evidence
- napD (PA1175), NapD protein of periplasmic nitrate reductase: weak evidence
- clpP2 (PA3326), ATP-dependent Clp protease proteolytic subunit: weak evidence
- PA4757, leucine export protein LeuE: weak evidence
- slyD (PA0837), peptidyl-prolyl cis-trans isomerase SlyD: weak evidence
- glpF (PA3581), glycerol uptake facilitator protein: weak evidence
- sodB (PA4366), superoxide dismutase: weak evidence
- arcA (PA5171), arginine deiminase: weak evidence
- arcB (PA5172), ornithine carbamoyltransferase: weak evidence
- arcC (PA5173), carbamate kinase: weak evidence
- PA0861, hypothetical protein: weak evidence
- PA0862, hypothetical protein: weak evidence
- opdB (PA2700), OpdB proline porin: weak evidence

Repressed targets (1):
- rhlI (PA3476), autoinducer synthesis protein RhlI: strong evidence

Targets with no stated sign (2):
- rpoS (PA3622), RNA polymerase sigma factor RpoS: weak evidence
- PA1351, ECF subfamily sigma-70 factor: strong evidence
